Full gating functional pathway of chemotherapy and immunotherapy and chemoimmunotherapy strategies in tumor-fighting
Nanoparticle-mediated synergistic chemoimmunotherapy for tailoring cancer therapy: recent advances and perspectives. Rafieh Bagherifar, et al. J Nanobiotechnology. 2021;19:110. PMC8052859, F3

The full gating functional pathway of chemotherapy and immunotherapy and chemoimmunotherapy strategies in tumor-fighting

Automatic matches of the figure's words to Mus musculus gene names (unchecked): Il2, Cd28, Idc
